Pathway: 1-deoxy-D-xylulose 5-phosphate biosynthesis
Organism: Chlamydia trachomatis serovar L2b (strain UCH-1/proctitis)

Class: Metabolic intermediate biosynthesis

Sub-pathway: 1-deoxy-D-xylulose 5-phosphate from D-glyceraldehyde 3-phosphate and pyruvate
Step 1 of 1: 1-deoxy-D-xylulose-5-phosphate synthase, gene dxs (CTLon_0582), UniProt B0BBW4, EC 2.2.1.7
  D-glyceraldehyde 3-phosphate + pyruvate + H(+) = 1-deoxy-D-xylulose 5-phosphate + CO2 [RHEA:12605]
  Cofactors: Mg(2+), thiamine diphosphate
  Evidence for the pathway: by sequence model
